PGE2 Biosynthesis

LIPID MAPS lipid pathway, Mus musculus gene symbols.

Start: Arachidonic acid [5Z,8Z,11Z,14Z-eicosatetraenoic acid] (C20H32O2), LMFA01030001, formed by Pla2g5, Pla2g6, Pla2g4a, Pla2g4b
1. Arachidonic acid => PGG2 [9S,11R-epidioxy-15S-hydroperoxy-5Z,13E-prostadienoic acid] (C20H32O6), LMFA03010009; enzyme: Ptgs1, Ptgs2
2. PGG2 => PGH2 [9S,11R-epidioxy-15S-hydroxy-5Z,13E-prostadienoic acid] (C20H32O5), LMFA03010010; enzyme: Ptgs1, Ptgs2
3. PGH2 => PGE2 [9-oxo-11R,15S-dihydroxy-5Z,13E-prostadienoic acid] (C20H32O5), LMFA03010003; enzyme: Ptges